Pathway figure: Metabolites and DEGs in the biosynthesis pathways of fatty acid derivative and terpenoid in Oncidium Twinkle ‘Red Fantasy’
Paper: Emission and Transcriptional Regulation of Aroma Variation in Oncidium Twinkle ‘Red Fantasy’ Under Diel Rhythm. Yan Chen, et al. Plants (Basel). 2024 Nov;13(22). PMC11598538, F3
Text mining of the figure suggests these Homo sapiens genes: LOX, MVK, MVP, IDS, KLHL27

Caption: Overview of metabolites and DEGs in the biosynthesis pathways of fatty acid derivative and terpenoid in Oncidium Twinkle ‘Red Fantasy’. (a) The DEGs of Cluster 6 were enriched in the fatty acid derivative biosynthesis pathway. 9-lipoxygenase (9-LOX), 13-lipoxygenase (13-LOX), 9-hydroperoxide lyase (9-HPL), 13-hydroperoxide lyase (13-HPL), alcohol dehydrogenase (ADH), allene oxide synthase (AOS), and alcohol acyltransferase (AAT). The black dashed boxes represent genes enriched in the LOX pathway, and the red fonts represent differentially expressed genes. (b) The DEGs of Cluster 4 and Cluster 8 were enriched in the terpenoid biosynthesis pathway. Acetyl-CoA acetyltransferase (AACT), hydroxymethylglutaryl-CoA synthase (HMGS), hydroxymethylglutaryl-CoA reductase (HMGR), mevalonate kinase (MVK), mevalonate phosphate decarboxylase (MPD), phosphomevalonate kinase (PMK), isopentenyl phosphate kinase (IPK), mevalonate diphosphate decarboxylase (MPDC), isopentenyl diphosphate isomerase (IDI), farnesyl pyrophosphate synthase (FPPS), terpenoid synthase (TPS), 1-deoxy-D-xylulose 5-phosphate synthase (DXS), 1-deoxy-D-xylulose 5-phosphate reductoisomerase (DXR), 2-C-methyl-D-erythritol 4-phosphate cytidylyltransferase (MCT), 4-(cytidine 5′-diphospho)-2-C-methyl-D-erythritol kinase (CMK), 2-C-methyl-D-erythritol 2,4-cyclodiphosphate synthase (MECPS), 4-hydroxy-3-methylbut-2-en-1-yl diphosphate synthase (HDS), isoprenyl diphosphate synthase (IDS), geranylgeranyl pyrophosphate synthase (GGPPS), and geranyl diphosphate synthase (GPPS). The black dashed boxes represent genes enriched in the MVA and MEP pathway, and the red fonts represent differentially expressed genes
